Lysosomal Biogenesis
Rostock disease maps (immune cells, liver, lysosome). Organism: Homo sapiens.

Interactions:
1. response to hypoxia activates miR155HG [Cell] (PMID 24262949)
2. miR155HG [Cell] inhibits miR-185-5p [Cell] (PMID 30898167)
3. RHEB mRNA [nucleus] => RHEB [Cell] (translation; inhibited by miR155HG [Cell]; PMID 24130493)
4. miR155HG [Cell] inhibits RICTOR (PMID 24262949)
5. miR-185-5p [Cell] inhibits ANXA2 [Cell] (PMID 30898167)
6. ANXA2 [Cell] => ANXA2 [Cell] (transport; catalysed by TRIM21 [Cell], ca2+ [Cell]; PMID 21737841)
7. ANXA2 [Cell] => ANXA2 {phosphorylated} [Cell] (catalysed by LYN; PMID 21737841)
8. TFEB {phosphorylated} [Cell] + ANXA2 [Cell] => tfeb:anxa2 complex (ANXA2:TFEB {phosphorylated}) [Cell] (association; catalysed by bleomycin [Cell]; PMID 29172997)
9. ANXA2 [Cell] may activate miR155HG [Cell] (- ANXA2 phosphorylates STAT3, which stimulates expression of miR155HG - miR155HG sponges miR185-5p, otherwise miR185-5p would downregulate ANXA2 -; PMID 30898167)
10. ANXA2 {phosphorylated} [Cell] => ANXA2 {phosphorylated} [Cell] (transport; stimulated by lipid rafts (LYN) [Cell]; PMID 21737841)
11. tfeb:anxa2 complex (ANXA2:TFEB {phosphorylated}) [Cell] => TFEB {phosphorylated} [Cell] + ANXA2 [Cell] (dissociation; catalysed by TRIM21 [Cell]; inhibited by bleomycin [Cell]; TRIM21 competitively binds to ANXA2 and thus facilitating the translocation of ANXA2 toward PM; this enables the disassociation of TFEB from the ANXA2-TFEB complex, allowing TFEB entering into the nucleus. () belomycin impedes TFEB-induced autophagic flux by bounding directly to ANXA2 (); PMID 33414451, 30902828)
12. TFEB {phosphorylated} [Cell] => 2xTFEB {active} [Cell] + nuclear import [Cell] (catalysed by PPP3CC [Cell], PPP2R2A [Cell], curcumin analogue c1 [Cell], torin 1 [Cell], PPP2CA [Cell]; possibly catalysed by pomegranate extract [Cell], naringenin [Cell]; PMID 27252382, 33562649, 30889901, 29945972, 22343943)
13. TFEB {phosphorylated} [Cell] => (degraded) + tfeb degradation [Cell] (stimulated by STUB1 [Cell]; PMID 28754656)
14. TFEB {phosphorylated} [Cell] + YWHAH [Cell] => YWHAH:TFEB {phosphorylated} [Cell] (association; inhibited by naringenin [Cell]; PMID 35228523)
15. SNCA [Cell] + TFEB {phosphorylated} [Cell] => SNCA:TFEB {phosphorylated} [Cell] (association; PMID 23715007)
16. 2xTFEB {active} [Cell] => TFEB {phosphorylated} [Cell] + nuclear export [Cell] (catalysed by MAPK1 [Cell], mtorc1 complex (AKT1S1:MLST8:MTOR:RPTOR) {active} [lysosom], GSK3B {active} [Cell], akt (AKT1 {phosphorylated}:AKT3 {phosphorylated}:AKT2 {phosphorylated}) {family} [Cell], MAP4K3 {phosphorylated} [Cell]; PMID 27252382, 28165011)
17. 2xTFEB {active} [Cell] => 2xTFEB {active} [nucleus] (transport; PMID 4958300)
18. 2xTFEB {active} [Cell] activates PPARGC1A [Cell]
19. MCOLN1 [lysosom] => MCOLN1 [lysosom] (catalysed by 2xTFEB {active} [Cell], h2o2 [lysosom], chloramin t [lysosom], ros [lysosom], response to starvation [Cell], ros [Cell], map1lc3 (MAP1LC3A:MAP1LC3B:MAP1LC3C) {family} [lysosom], trehalose [Cell], PIKFYVE [Cell]; inhibited by mtorc1 complex (AKT1S1:MLST8:MTOR:RPTOR) {active} [lysosom]; possibly catalysed by digoxin [Cell]; PMID 33562649, 21889421, 32989250, 30335591, 29460684)
20. SNCA [Cell] + 2xTFEB {active} [Cell] => SNCA:TFEB {active} [Cell] (association; PMID 23715007)
21. CDK4 gene [nucleus] => CDK4 mRNA [nucleus] (transcription; catalysed by 2xTFEB {active} [nucleus])
22. DLEU2 gene [nucleus] => DLEU2 mRNA [nucleus] (transcription; catalysed by 2xTFEB {active} [nucleus]; inhibited by alzheimer's disease [Cell]; PMID 34356609, 26440600)
23. TFEB gene [nucleus] => TFEB mRNA [nucleus] (transcription; catalysed by PPARA [nucleus], 2xTFEB {active} [nucleus], response to starvation [Cell], curcumin analogue c1 [Cell], XBP1 [Cell], EIF5A [nucleus], gs-rb1 [Cell]; TFEB stimulates its own expression by binding to CLEAR region under starvation () SIRT1 stimulates TFEB transcription by interacting with the TFEB immune complex(); PMID 33562649, 23604321, 32597296, 31474573, 33639613)
24. RRAGC/D gene [nucleus] => RRAGC/D mRNA [nucleus] (transcription; catalysed by 2xTFEB {active} [nucleus]; PMID 30145926)
25. WIPI1/2 gene [nucleus] => WIPI1/2 mRNA [nucleus] (transcription; catalysed by 2xTFEB {active} [nucleus]; PMID 21617040)
26. SQSTM1 gene [nucleus] => SQSTM1 mRNA [nucleus] (transcription; catalysed by 2xTFEB {active} [nucleus]; PMID 21617040)
27. VPS11/18 gene [nucleus] => VPS11/18 mRNA [nucleus] (transcription; catalysed by 2xTFEB {active} [nucleus]; PMID 21617040)
28. ATG9B gene [nucleus] => ATG9B mRNA [nucleus] (transcription; catalysed by 2xTFEB {active} [nucleus]; PMID 21617040)
29. 2xTFEB {active} [nucleus] => TFEB {phosphorylated} [nucleus] (catalysed by mtorc1 complex (AKT1S1:MLST8:MTOR:RPTOR) {active} [lysosom], GSK3B {active} [Cell], CDK4 [Cell]; possibly catalysed by refeeding [Cell]; the high activities of CDK4/6 suppress lysosome biogenesis at the G1 phase, while their low activities enhance lysosome biogenesis in the S-M phases by relieving the inhibition of TFEB and TFE3 (Yin et al., 2020).; PMID 30120233, 29992949, 33950241)
30. SLC2A1/4 gene [nucleus] => SLC2A1/4 mRNA [nucleus] (transcription; catalysed by 2xTFEB {active} [nucleus]; PMID 28011087)
31. GYS1 gene [nucleus] => GYS1 mRNA [nucleus] (transcription; catalysed by 2xTFEB {active} [nucleus]; PMID 28011087)
32. PPARA gene [nucleus] => PPARA mRNA [nucleus] (transcription; catalysed by 2xTFEB {active} [nucleus]; PMID 28011087)
33. SDHA gene [nucleus] => SDHA mRNA [nucleus] (transcription; catalysed by 2xTFEB {active} [nucleus]; PMID 28011087)
34. MCOLN1 gene [nucleus] => MCOLN1 mRNA [nucleus] (transcription; catalysed by 2xTFEB {active} [nucleus]; PMID 21752829)
35. CLN3 gene [nucleus] => CLN3 mRNA [nucleus] (transcription; catalysed by 2xTFEB {active} [nucleus]; PMID 30679718)
36. MAP1LC3 gene [nucleus] => MAP1LC3 mRNA [nucleus] (transcription; catalysed by 2xTFEB {active} [nucleus]; PMID 30679718)
37. BECN1 gene [nucleus] => BECN1 mRNA [nucleus] (transcription; catalysed by 2xTFEB {active} [nucleus]; PMID 31160892)
38. LAMP1/2 gene [nucleus] => LAMP1/2 mRNA [nucleus] (transcription; catalysed by 2xTFEB {active} [nucleus], ambroxol [Cell]; inhibited by miR-21 [Cell]; PMID 31160892)
39. ATP6V0A1 gene [nucleus] => ATP6V0A1 mRNA [nucleus] (transcription; catalysed by 2xTFEB {active} [nucleus]; PMID 31160892)
40. CTSB/D/H/S gene [nucleus] => CTSB/D/H/S mRNA [nucleus] (transcription; catalysed by 2xTFEB {active} [nucleus], ambroxol [Cell]; ambroxol just stimulates CTSD; PMID 31160892, 34145066)
41. MAP1LC3A/B/C gene [nucleus] => MAP1LC3A/B/C mRNA [nucleus] (transcription; catalysed by 2xTFEB {active} [nucleus]; PMID 22576015)
42. GBA1 gene [nucleus] => GBA1 mRNA [nucleus] (transcription; catalysed by 2xTFEB {active} [nucleus], ambroxol [Cell]; possibly catalysed by miR-195-5p [Cell], miR16-5p [Cell]; inhibited by miR-22-3p [Cell]; PMID 21752829, 33375048)
43. PPARGC1A gene [nucleus] => PPARGC1A mRNA [nucleus] (transcription; catalysed by 2xTFEB {active} [nucleus]; PMID 23604321)
44. miR-211 gene [nucleus] => miR-211 [nucleus] (translation; possibly catalysed by 2xTFEB {active} [nucleus]; PMID 30290719)
45. GBA (mutation) gene [nucleus] => GBA mutation mRNA [nucleus] (transcription; catalysed by 2xTFEB {active} [nucleus])
46. 2xTFEB {active} [nucleus] => TFEB {acetylated} [nucleus] (catalysed by KAT2A [nucleus]; PMID 31750630)
47. CDK4 mRNA [nucleus] => CDK4 [Cell] (translation)
48. CDK4 [Cell] activates regulation of cell cycle [Cell]
49. DLEU2 mRNA [nucleus] => s509 (miR-15a:miR-16) {family} [nucleus] (PMID 26440600)
50. s509 (miR-15a:miR-16) {family} [nucleus] => s509 (miR-16:miR-15a) {family} [Cell] (transport)
51. s509 (miR-16:miR-15a) {family} [Cell] inhibits RICTOR (PMID 25945419)
52. TFEB mRNA [nucleus] => 2xTFEB {active} [Cell] (translation; inhibited by miR-128 [Cell], miR-29 [Cell], miR-300-3p [Cell]; catalysed by EIF4A1 [nucleus]; PMID 34812491, 34356609)
53. RRAGC/D mRNA [nucleus] => rragc / d (RRAGC:RRAGD) {family} [Cell] (translation; PMID 30145926)
54. rragc / d (RRAGC:RRAGD) {family} [Cell] => gtp bound rragc/d (GTP:RRAGD:RRAGC) [Cell] (transport)
55. gtp bound rragc/d (GTP:RRAGD:RRAGC) [Cell] => gdp bound rragc/d (GDP:RRAGC:RRAGD) {active} [Cell] (inhibited by FLCN [Cell]; catalysed by aminoacids [Cell]; PMID 33981707)
56. mtorc1 complex (AKT1S1:MLST8:MTOR:RPTOR) [Cell] => mtorc1 complex (AKT1S1:MLST8:MTOR:RPTOR) {active} [lysosom] (transport; inhibited by rapamycin [Cell], torin 1 [Cell], IRGM [Cell], DDIT4 [Cell], RPTOR {phosphorylated} [Cell]; catalysed by RHEB [Cell], MAP4K3 {phosphorylated} [Cell], gdp bound rragc/d (GDP:RRAGC:RRAGD) {active} [Cell], akt (AKT1 {phosphorylated}:AKT3 {phosphorylated}:AKT2 {phosphorylated}) {family} [Cell], PIKFYVE [Cell], calmodulin (CALM1:CALM2:CALM3) {family} [Cell], gtp bound rraga/b (GTP:RRAGA:RRAGB) [Cell]; not under normal feeding condition. just after starvation.; PMID 27252382, 23863162, 19114033, 29764979, 22343943, 32753672)
57. mtorc1 complex (AKT1S1:MLST8:MTOR:RPTOR) {active} [lysosom] => mtorc1 complex (AKT1S1:MLST8:MTOR:RPTOR) [Cell] (transport; stimulated by response to starvation [Cell]; PRKAA1 inactivates mTORC1 complex by phosphorylating RPTOR (); PMID 27252382, 18439900)
58. PDCD4 {active} [Cell] => PDCD4 {phosphorylated} [Cell] (catalysed by mtorc1 complex (AKT1S1:MLST8:MTOR:RPTOR) {active} [lysosom], akt (AKT1 {phosphorylated}:AKT3 {phosphorylated}:AKT2 {phosphorylated}) {family} [Cell]; PMID 33100324)
59. PDCD4 {phosphorylated} [Cell] => (degraded)
60. WIPI1/2 mRNA [nucleus] => wipi (WIPI1:WIPI2) {family} [Cell] (translation; PMID 21617040)
61. wipi (WIPI1:WIPI2) {family} [Cell] stimulates autophagosome-lysosome fusion [Cell] (PMID 21617040)
62. autophagosome-lysosome fusion [Cell] => lysosomal biogenesis [Cell]
63. lysosomal biogenesis [Cell] + lysosome [lysosome] => autophagy [Cell]
64. SQSTM1 mRNA [nucleus] => SQSTM1 [Cell] (translation)
65. SQSTM1 [Cell] stimulates lysosomal biogenesis [Cell] (PMID 21617040)
66. VPS11/18 mRNA [nucleus] => vps11/18 (VPS11:VPS18) {family} [Cell] (translation)
67. vps11/18 (VPS11:VPS18) {family} [Cell] => hops complex (VPS11:VPS18:VPS16:VPS39:VPS41:VPS33A) [Cell] (transport)
68. hops complex (VPS11:VPS18:VPS16:VPS39:VPS41:VPS33A) [Cell] stimulates autophagosome-lysosome fusion [Cell] (PMID 25783203)
69. ATG9B mRNA [nucleus] => ATG9B [Cell] (translation)
70. ATG9B [Cell] stimulates expansion of autophagosome membrane [Cell] (PMID 22456507)
71. expansion of autophagosome membrane [Cell] => autophagosome-lysosome fusion [Cell]
72. TFEB {phosphorylated} [nucleus] => TFEB {phosphorylated} [Cell] (transport; possibly catalysed by refeeding [Cell]; inhibited by response to starvation [Cell]; stimulated by XPO1 [Cell]; PMID 30120233, 29992949)
73. SLC2A1/4 mRNA [nucleus] => SLC2A1 (translation)
74. GYS1 mRNA [nucleus] => GYS1 [Cell] (translation)
75. GYS1 [Cell] stimulates positive energy taxis [Cell] (PMID 28011087)
76. PPARA mRNA [nucleus] => PPARA [Cell] (translation)
77. PPARA [Cell] => PPARA [nucleus] (transport)
78. PPARA [Cell] stimulates lipid metabolic process [Cell] (PMID 28077274)
79. SDHA mRNA [nucleus] => SDHA [Cell] (translation)
80. SDHA [Cell] stimulates positive energy taxis [Cell] (PMID 28011087)
81. MCOLN1 mRNA [nucleus] => MCOLN1 [Cell] (translation)
82. MCOLN1 [Cell] => MCOLN1 [lysosom] (transport)
83. ca2+ [lysosom] => ca2+ [Cell] (transport; catalysed by MCOLN1 [lysosom]; stimulated by response to activity [Cell]; possibly catalysed by ambroxol [Cell]; PMID 28011087)
84. PPP3CC [Cell] => PPP3CC [Cell] (catalysed by ca2+ [Cell], IRGM [Cell]; inhibited by RCAN1 [Cell], tacrolismus [Cell]; PMID 27252382, 35166693, 12809556, 32753672)
85. CAMK2B [Cell] => CAMK2B [Cell] (stimulated by ca2+ [Cell]; PMID 16690701)
86. ca2+ [Cell] activates CAMKK2 [Cell] (PMID 21807092)
87. ca2+ [Cell] activates calmodulin (CALM1:CALM2:CALM3) {family} [Cell] (PMID 29460684)
88. GSK3B {active} [Cell] => GSK3B {phosphorylated} [Cell] (catalysed by akt (AKT1 {phosphorylated}:AKT3 {phosphorylated}:AKT2 {phosphorylated}) {family} [Cell], CAMK2B [Cell], s515 (PRKCA:PRKCD) {family} [Cell], formononetin [Cell]; possibly catalysed by parkinson disease [Cell]; PMID 29992949)
89. GSK3B {phosphorylated} [Cell] => GSK3B {active} [Cell] (catalysed by PPP2CA [Cell])
90. ULK1 [Cell] => ULK1 {phosphorylated} [Cell] (catalysed by ampk complex (PRKAG1:PRKAB1:PRKAA1 {phosphorylated}) [Cell], GSK3B {active} [Cell]; PMID 33654220)
91. RPTOR => RPTOR {phosphorylated} [Cell] (catalysed by ULK1 {phosphorylated} [Cell])
92. PRKAA1 [Cell] => PRKAA1 {phosphorylated} [Cell] (stimulated by CAMKK2 [Cell], pterostilbene [Cell]; catalysed by response to starvation [Cell], glucose starvation [Cell], STK11 [Cell]; possibly catalysed by procyanidin b2 [Cell], formononetin [Cell]; PMID 21807092, 26921696, 31957433)
93. PRKAB1 [Cell] + PRKAA1 {phosphorylated} [Cell] + PRKAG1 [Cell] => ampk complex (PRKAG1:PRKAB1:PRKAA1 {phosphorylated}) [Cell] (possibly catalysed by ezetimibe [Cell], response to activity [Cell], resveratrol [Cell])
94. ampk complex (PRKAG1:PRKAB1:PRKAA1 {phosphorylated}) [Cell] activates tsc (TSC1:TSC2) {family} [Cell] (PMID 22145093)
95. GAPDH [Cell] => GAPDH {phosphorylated} [Cell] (catalysed by ampk complex (PRKAG1:PRKAB1:PRKAA1 {phosphorylated}) [Cell]; PMID 26626483)
96. ampk complex (PRKAG1:PRKAB1:PRKAA1 {phosphorylated}) [Cell] activates CARM1 [nucleus] (for complete mechanism: in nutrient-deprived conditions, AMPK-dependent phosphorylation of FOXO3a downregulates SKP2 and stabilizes CARM1, which in turn functions as a co-activator of TFEB in regulation of autophagy (); PMID 27309807)
97. ampk complex (PRKAG1:PRKAB1:PRKAA1 {phosphorylated}) [Cell] activates PIKFYVE [Cell] (PMID 35216170)
98. tsc (TSC1:TSC2) {family} [Cell] inhibits RHEB [Cell] (PMID 22145093)
99. GAPDH {phosphorylated} [Cell] => GAPDH {phosphorylated} [nucleus] (transport; PMID 26626483)
100. sirt1:dbc1 (CCAR2:SIRT1) [nucleus] => SIRT1 {active} [nucleus] + CCAR2 [nucleus] (catalysed by GAPDH {phosphorylated} [nucleus]; possibly catalysed by resveratrol [Cell]; PMID 26626483)
101. TFEB {acetylated} [nucleus] => 2xTFEB {active} [nucleus] (catalysed by SIRT1 {active} [nucleus]; PMID 33639613)
102. CARM1 [nucleus] activates 2xTFEB {active} [nucleus] (PMID 33950241)
103. CLN3 mRNA [nucleus] => CLN3 [Cell] (translation)
104. CLN3 [Cell] => CLN3 [lysosome] (transport; PMID 10924275)
105. MAP1LC3 mRNA [nucleus] => MAP1LC3 [Cell] (translation)
106. MAP1LC3 [Cell] stimulates autophagosome assembly [Cell] (PMID 20418806)
107. autophagosome assembly [Cell] => expansion of autophagosome membrane [Cell]
108. BECN1 mRNA [nucleus] => BECN1 [Cell] (translation)
109. BECN1 [Cell] => BECN1 (transport)
110. LAMP1/2 mRNA [nucleus] => lamp1/2 (LAMP2:LAMP1) {family} [Cell] (translation)
111. lamp1/2 (LAMP2:LAMP1) {family} [Cell] => LAMP1 [lysosome] (transport; PMID 15121881)
112. ATP6V0A1 mRNA [nucleus] => ATP6V0A1 [Cell] (translation)
113. ATP6V0A1 [Cell] => ATP6V0A1 [lysosome] (transport; PMID 33065002)
114. CTSB/D/H/S mRNA [nucleus] => CTSB (translation)
115. MAP1LC3A/B/C mRNA [nucleus] => map1lc3 (MAP1LC3A:MAP1LC3C:MAP1LC3B) {family} [Cell] (translation)
116. map1lc3 (MAP1LC3A:MAP1LC3C:MAP1LC3B) {family} [Cell] => map1lc3 (MAP1LC3A:MAP1LC3B:MAP1LC3C) {family} [lysosom] (transport; catalysed by lysosomal damage [Cell], atg complex [Cell]; PMID 32989250)
117. map1lc3 (MAP1LC3A:MAP1LC3C:MAP1LC3B) {family} [Cell] => map1lc3 (MAP1LC3A:MAP1LC3C:MAP1LC3B) {family} [Cell] (transport)
118. GBA1 mRNA [nucleus] => GBA1 (translation)
119. GBA1 => GBA1 {active} [lysosome] (transport; catalysed by ambroxol [Cell]; stimulated by SCARB2 [Cell]; miR-127-5p downregulates LIMP2 thus GBA is downregulated to and transported to the extracellular (); PMID 25584808)
120. GBA1 {active} [lysosome] => GBA1 {active} [lysosome] (catalysed by PSAP {active} [lysosome]; inhibited by PSAP {mutated} [lysosome], SNCA [lysosome]; PMID 26094596)
121. PPARGC1A mRNA [nucleus] => PPARGC1A [Cell] (translation)
122. PPARGC1A [Cell] activates 2xTFEB {active} [Cell]
123. PPARGC1A [Cell] => PPARGC1A [Cell] (transport)
124. miR-211 [nucleus] => miR-211 [Cell] (transport)
125. miR-211 [Cell] inhibits RICTOR (PMID 30290719)
126. GBA mutation mRNA [nucleus] => GBA1 {mutated} (translation)
127. GBA1 {mutated} => GBA1 {misfolded} [lysosome] (catalysed by ambroxol [Cell]; stimulated by SCARB2 [Cell])
128. GBA1 {misfolded} [lysosome] stimulates accumulation of substrates [lysosome]
129. accumulation of substrates [lysosome] stimulates inhibited lysosomal degradation [Cell] (PMID 34897099)
130. inhibited lysosomal degradation [Cell] stimulates snca accumulation [Cell]
131. snca accumulation [Cell] stimulates parkinson disease [Cell] (PMID 34236893)
132. parkinson disease [Cell] activates SNCA [Cell] (PMID 23715007)
133. parkinson disease [Cell] activates miR16-5p [Cell] (PMID 33375048)
134. parkinson disease [Cell] inhibits miR-21 [Cell] (PMID 29992949)
135. parkinson disease [Cell] inhibits miR-127-5p [Cell] (PMID 25584808)
136. miR-21 [Cell] inhibits PDCD4 [nucleus] (PMID 26142886)
137. PDCD4 [nucleus] => PDCD4 {active} [Cell] (transport; catalysed by response to starvation [Cell]; PMID 33100324)
138. PDCD4 {active} [Cell] inhibits EIF4A1 [nucleus] (PMID 33100324)
139. miR-127-5p [Cell] inhibits SCARB2 [Cell] (PMID 25584808)
140. YWHAH:TFEB {phosphorylated} [Cell] => YWHAH [Cell] + TFEB {phosphorylated} [Cell] (dissociation; possibly catalysed by baicalein [Cell], curcumin analogue c1 [Cell]; because of dephosphorylation of S211 the complex YWHA:TFEB dissociates. other phosphorylations can remain.; PMID 33166766)
141. YWHAH [Cell] => YWHAH [Cell] (transport)
142. ESR1 [Cell] + estrogen [Cell] => er:estrogen (ESR1:estrogen) [Cell] (inhibited by tamoxifen [Cell]; PMID 32532126)
143. PI3K [Cell] => PI3K [Cell] (catalysed by er:estrogen (ESR1:estrogen) [Cell]; PMID 32326335)
144. PDK1 [Cell] => PDK1 [Cell] (catalysed by PI3K [Cell]; PMID 32326335)
145. akt (AKT1:AKT2:AKT3) {family} [Cell] => akt (AKT1 {phosphorylated}:AKT3 {phosphorylated}:AKT2 {phosphorylated}) {family} [Cell] (catalysed by mtorc2 (MAPKAP1:MTOR:RICTOR:PRR5:MLST8) [Cell], PDK1 [Cell]; inhibited by torin 1 [Cell], triciribine [Cell]; phosphorylation by PDK1 is followed by phosphorylation by mTORC2 to completely activate AKT; PMID 29992949, 32326335, 33639613)
146. FOXD2-AS1 mRNA [Cell] inhibits miR-206 [Cell] (PMID 30272362)
147. miR-206 [Cell] inhibits ANXA2 [Cell] (PMID 25500542)
148. miR-1 [Cell] inhibits ANXA2 [Cell] (PMID 24310399)
149. Malat1 mRNA [Cell] inhibits miR-206 [Cell] (PMID 27191262)
150. response to er stress [Cell] activates DDIT4 [Cell] (PMID 19114033)
151. response to er stress [Cell] activates EIF2AK3 [ER] (PMID 19114033)
152. ITPR1 [ER] => ITPR1 [ER] (catalysed by EIF2AK3 [ER]; inhibited by RCAN1 [Cell]; PMID 35166693, 28319095)
153. ca2+ [ER] => ca2+ [Cell] (transport; catalysed by ITPR1 [ER])
154. mitochondria [Cell] => ros [Cell] (stimulated by response to nutrient [Cell]; catalysed by alexidine [Cell])
155. ros [Cell] activates PPP2CA [Cell] (PMID 34992716)
156. miR-613 [Cell] inhibits ANXA2 [Cell] (PMID 31859457)
157. response to nutrient [Cell] activates MAPK1 [Cell]
158. response to nutrient [Cell] activates mtorc1 complex (AKT1S1:MLST8:MTOR:RPTOR) {active} [lysosom]
159. MAP4K3 [Cell] => MAP4K3 {phosphorylated} [Cell] (catalysed by response to nutrient [Cell]; PMID 33166766)
160. MAPK1 [Cell] inhibits tsc (TSC1:TSC2) {family} [Cell] (PMID 22145093)
161. MAP4K3 {phosphorylated} [Cell] => MAP4K3 [Cell] (catalysed by response to starvation [Cell]; PMID 33166766)
162. MAP4K3 {phosphorylated} [Cell] => (degraded) (stimulated by baicalein [Cell]; PMID 33166766)
163. response to stress [lysosom] activates ros [lysosom]
164. response to stress [lysosom] activates ros [Cell]
165. akt (AKT1:AKT2:AKT3) {family} [Cell] inhibits tsc (TSC1:TSC2) {family} [Cell] (PMID 22145093)
166. glucose refeeding [Cell] inhibits mtorc2 (MAPKAP1:MTOR:RICTOR:PRR5:MLST8) [Cell] (PMID 11154276, 29992949)
167. Ca2+ => ca2+ [Cell] (catalysed by ikarugamycin [Cell]; PMID 29273768)
168. glucose starvation [Cell] activates mtorc2 (MAPKAP1:MTOR:RICTOR:PRR5:MLST8) [Cell] (PMID 29992949)
169. mk2206 [Cell] inhibits akt (AKT1 {phosphorylated}:AKT3 {phosphorylated}:AKT2 {phosphorylated}) {family} [Cell] (PMID 29992949)
170. trehalose [Cell] inhibits akt (AKT1 {phosphorylated}:AKT3 {phosphorylated}:AKT2 {phosphorylated}) {family} [Cell] (PMID 28165011)
171. c2-ceramide [Cell] activates PPP2CA [Cell] (PMID 26378614)
172. bio [Cell] inhibits GSK3B {active} [Cell] (PMID 11154276, 29992949)
173. resveratrol [Cell] activates PPP2CA [Cell] (PMID 33605996)
174. leptomycin b [Cell] inhibits XPO1 [Cell] (PMID 29992949)
175. okadaic acid [Cell] inhibits PPP2CA [Cell] (PMID 35020443)
176. YWHA gene [nucleus] => YWHA mRNA [nucleus] (transcription; inhibited by curcumin analogue c1 [Cell]; PMID 32841581)
177. YWHA mRNA [nucleus] => YWHAH [Cell]
178. response to oxidative stress [Cell] activates PPP2R2A [Cell] (PMID 19114033, 29945972)
179. escrt-i depletion [Cell] stimulates response to starvation [Cell] (PMID 35354596)
180. response to starvation [Cell] inhibits KAT2A [nucleus] (PMID 35020443)
181. apilimod [Cell] inhibits PIKFYVE [Cell] (PMID 35020443)
182. ym201636 [Cell] inhibits PIKFYVE [Cell] (PMID 35020443)
183. metformin [Cell] activates ampk complex (PRKAG1:PRKAB1:PRKAA1 {phosphorylated}) [Cell] (PMID 34729301)
184. a769662 [Cell] activates ampk complex (PRKAG1:PRKAB1:PRKAA1 {phosphorylated}) [Cell] (PMID 34992716, 34729301)
185. ezetimibe [Cell] activates low atp levels [Cell]
186. low atp levels [Cell] activates ampk complex (PRKAG1:PRKAB1:PRKAA1 {phosphorylated}) [Cell] (PMID 28933629)
187. tumor [Cell] activates miR-29 [Cell] (PMID 34812491)
188. berberine [Cell] inhibits high atp:amp ratio [Cell]
189. berberine [Cell] activates ampk complex (PRKAG1:PRKAB1:PRKAA1 {phosphorylated}) [Cell] (PMID 35216170)
190. berberine [Cell] activates NAMPT [Cell] (PMID 33639613)
191. berberine [Cell] inhibits miR-21 [Cell] (PMID 26142886)
192. high atp:amp ratio [Cell] inhibits ampk complex (PRKAG1:PRKAB1:PRKAA1 {phosphorylated}) [Cell] (PMID 22145093)
193. nicotinamide [Cell] => nmn [nucleus] (catalysed by NAMPT [Cell]; PMID 33639613)
194. nmn [nucleus] => nad+ [nucleus]
195. nad+ [nucleus] activates SIRT1 {active} [nucleus] (PMID 35216170)
196. myocardial infarction [Cell] inhibits miR-300-3p [Cell] (PMID 34812491)
197. alzheimer's disease [Cell] activates miR-128 [Cell] (PMID 34812491)
198. gs-rb1 [Cell] inhibits miR-128 [Cell] (PMID 34812491)
199. urolithin a [nucleus] activates SIRT1 {active} [nucleus] (PMID 35216170)
200. spermidine [Cell] activates EIF5A [nucleus] (PMID 31474573)
201. gator2 [Cell] inhibits gator1 [Cell] (PMID 23723238)
202. gtp bound rraga/b (GTP:RRAGA:RRAGB) [Cell] => gdp bound rraga/b (GDP:RRAGA:RRAGB) [Cell] (catalysed by gator1 [Cell]; PMID 23723238)
203. miR-30b-5p [nucleus] inhibits 2xTFEB {active} [nucleus] (PMID 32764647)
204. MYC [nucleus] inhibits 2xTFEB {active} [nucleus]
205. IPMK [nucleus] inhibits 2xTFEB {active} [nucleus]
206. SIRT1 gene [nucleus] => SIRT1 mRNA [nucleus] (transcription; inhibited by miR-122 [nucleus]; PMID 31195981)
207. SIRT1 mRNA [nucleus] => SIRT1 (translation)
208. slc2a1/4 (SLC2A1:SLC2A4) {family} [Cell] stimulates positive energy taxis [Cell] (PMID 28011087)
209. pi3k complex class iii (BECN1:PIK3C3:PIK3R4:ATG14) [Cell] activates autophagosome assembly [Cell] (PMID 10604474)
210. PSAP {active} [lysosome] => PSAP {active} [lysosome] (catalysed by ambroxol [lysosome], CTSD; PMID 26094596)
211. cathepsins (CTSB:CTSD:CTSH:CTSS) {family} [Cell] => cathepsins (CTSS:CTSH:CTSD:CTSB) {family} [lysosome] (transport; PMID 27333034)
212. cathepsins (CTSB:CTSD:CTSH:CTSS) {family} [Cell] => cathepsins (CTSB {without function}:CTSD {without function}:CTSH {without function}:CTSS {without function}) {family} [lysosom]
213. cathepsins (CTSB {without function}:CTSD {without function}:CTSH {without function}:CTSS {without function}) {family} [lysosom] => ros [lysosom] (Deficiency in lysosomal proteases (cathepsine) leads to generation of lysosomal reactive oxygen species and oxidative stress, which activates STAT3 rather than TFEB. (); PMID 33950241)
214. PSAP {mutated} [lysosome] => PSAP {mutated} [lysosome] (catalysed by CTSD; just CTSD cleaves/activates prosaposin; PMID 26094596)
215. PSAP {mutated} [lysosome] stimulates accumulation of substrates [lysosome]
216. RHEB gene [nucleus] => RHEB mRNA [nucleus] (transcription)
217. GBAP1 gene [nucleus] => GBAP1 mRNA [nucleus] (transcription; inhibited by miR-22-3p [Cell])
218. GBAP1 mRNA [nucleus] => GBAP1 [Cell] (translation)
219. GBAP1 [Cell] inhibits miR-22-3p [Cell] (PMID 28983119)

Genes: CALM1, SLC2A1, PRKCA, GBA1, AKT1S1, MLST8, MTOR, RPTOR, ANXA2, TFEB, LYN, YWHAH, BECN1, PIK3C3, PIK3R4, ATG14, VPS11, VPS18, VPS16, VPS39, VPS41, VPS33A, PRKAG1, PRKAB1, PRKAA1, SNCA, MAPKAP1, RICTOR, PRR5, ESR1, CCAR2, SIRT1, RRAGC, RRAGD, PRKCD, SLC2A4, LAMP2, LAMP1, RRAGA, RRAGB, TSC1, TSC2, AKT1, AKT2, AKT3, CTSB, CTSD, CTSH, CTSS, CALM2, CALM3, WIPI1, WIPI2, MAP1LC3A, MAP1LC3C, MAP1LC3B, MAPK1, GSK3B, RCAN1, PPARGC1A, TRIM21, CDK4, DLEU2, PPP3CC, PPP2R2A, STUB1, SQSTM1, ATG9B, RHEB, XPO1, GYS1, PPARA, SDHA, DDIT4, ITPR1, EIF2AK3, MCOLN1, CAMK2B, CAMKK2, CLN3, ATP6V0A1, FUT1, IPMK, MYC, CARM1, IRGM, PPIB, MAP4K3, XBP1, EIF5A, ULK1, FLCN, PPP2CA, PIKFYVE, KAT2A, GAPDH, STK11, MIR122, NAMPT, FOXD2-AS1, PDCD4, EIF4A1, MIR21, GBA1LP, SCARB2, PDK1, PSAP

Small molecules and drugs: GDP, GTP, Ca2+, estrogen, ca2+, h2o2, chloramin t, ros, curcumin analogue c1, torin 1, bleomycin, leptomycin b, trehalose, bio, mk2206, rapamycin, okadaic acid, tacrolismus, apilimod, ym201636, resveratrol, a769662, pterostilbene, ambroxol, tamoxifen, digoxin, triciribine, nad+, berberine, urolithin a, alexidine, ikarugamycin, ezetimibe, nicotinamide, nmn, procyanidin b2, formononetin, c2-ceramide, metformin

Outcomes and processes: autophagy, tfeb degradation, response to er stress, response to nutrient, response to stress, nuclear export, glucose starvation, response to starvation, nuclear import, refeeding, escrt-i depletion, parkinson disease, response to activity, low atp levels, high atp:amp ratio, positive energy taxis, regulation of cell cycle, lipid metabolic process, lysosomal biogenesis, expansion of autophagosome membrane, autophagosome assembly, accumulation of substrates, inhibited lysosomal degradation, snca accumulation, response to oxidative stress, myocardial infarction, alzheimer's disease, tumor, glucose refeeding, response to hypoxia, lysosomal damage, autophagosome-lysosome fusion